MetaCyc pathway: L-histidine degradation VI

10 reactions in ModelSEED biochemistry, ordered through shared intermediates.

1. rxn00867 | L-histidine ammonia-lyase (urocanate-forming) | L-Histidine <=> NH3 + Urocanate | EC 4.3.1.3; dG'0 1.7 +/- 1.4 kcal/mol (openTECR)
2. rxn02085 | 4,5-Dihydro-4-oxo-5-imidazolepropanoate hydro-lyase | 4-Imidazolone-5-propanoate <=> H2O + Urocanate | EC 4.2.1.49; dG'0 2.4 +/- 0.3 kcal/mol (openTECR)
3. rxn01642 | 4-imidazolone-5-propanoate amidohydrolase | H2O + 4-Imidazolone-5-propanoate => N-Formimino-L-glutamate | EC 3.5.2.7
4. rxn11487 | RXN-7593.c | H2O + O2 + 2 H+ + 4-Imidazolone-5-propanoate => NH3 + Formate + 4-Oxoglutaramate
5. rxn00201 | R00270 | H2O + 4-Oxoglutaramate => NH3 + 2-Oxoglutarate
6. rxn11596 | R04282 | H2O + 4-Imidazolone-5-propanoate => Formylisoglutamine
7. rxn24322 | RXN-7592.c | H2O + Formylisoglutamine => Formate + L-isoglutamine
8. rxn14394 | 4-imidazolone-5-propanoate:oxygen oxidoreductase | H2O + O2 + 4-Imidazolone-5-propanoate => H2O2 + Hydantoin-propionate | EC 1.14.13.-, 1.17.3.-, 1.17.3.2
9. rxn19923 | IMIDHYD-RXN.c | O2 + 2 4-Imidazolone-5-propanoate + 2 Donor-H2 <=> 2 H+ + 2 Hydantoin-propionate + 2 Acceptor | EC 1.14.13.-
10. rxn47273 | unnamed reaction | H2O + O2 + 4-Imidazolone-5-propanoate + Donor-H2 <=> NH3 + Formate + 4-Oxoglutaramate + Acceptor

Classes: L-histidine Degradation; Proteinogenic Amino Acid Degradation; Amino Acid Degradation; Degradation/Utilization/Assimilation